Kinetic measurements of one enzymatic reaction
Cavia porcellus: morphine 6-dehydrogenase (EC 1.1.1.218). Source: Purification and characterization of guinea pig liver morphine 6-dehydrogenase (PMID 2580834).
  - forward direction; tissue liver; rate law Michaelis-Menten; pH 9.7, 25 °C; concentration(NAD+) 0.001 M, Vmax 5e-06 katal g^-1, Km(Ethylmorphine) 0.0004 M, Vmax/Km(Ethylmorphine) 0.0125 katal M^-1 g^-1

Reaction: NAD+ + Ethylmorphine <-> NADH + H+ + Ethylmorphinone (SABIO-RK)